The Psalmotoxin-1 (PcTx1) Family (TC 8.B.10)

Transporter Classification Database family. Class 8: Accessory Factors Involved in Transport; subclass 8.B: Ribosomally synthesized protein/peptide toxins/agonists that target channels and carriers. Superfamily: Conotoxin Superfamily. 12 transport systems.

8.B.10.1.1  Psalmotoxin-1 (PcTx1) 40 aas (Diochot et al., 2007). The Pi theraphotoxin Pc1a potently and selectively blocks the acid-sensing ion channel ASIC1a/ACCN2. The blockade is rapid and reversible. Psalmotoxin 1 loses its capacity to block ASIC1a/ACCN2 as soon as this subunit is associated with another member of the family (ASIC2a/ACCN1 or ASIC3/ACCN3). The toxin can distinguish between the two ASIC1/ACCN2 splice variants ASIC1a/ACCN2 and ASIC1b/ACCN2 (Chagot et al. 2004). The presence of a 'disulfide through disulfide knot' structurally defines this protein as a knottin. The 3-D structure is known (Chagot et al. 2005). This "gating blocker" mainly regulate ASIC1a gating through hydrogen bonds, which can affect the relative positions of several key domains in ASIC1a, and a long-range conformational change path was determined, which is composed of beta1, beta2, beta10, alpha6, alpha7, beta11 and beta12 in ASIC1a (Yu et al. 2017).
  Example: PcTx1 of Psalmopoeus cambridgei (P60514) [Spiders]
  Protein: P60514 - Psalmotoxin-1 - Psalmopoeus cambridgei (Trinidad chevron tarantula) - Secreted
  Structures: 1LMM, 2KNI, 3S3X, 4FZ0, 4FZ1
  PMIDs: 10829030, 12824480

8.B.10.1.2  Unprocessed precursor of U34-theraphotoxin-Cj1a; Jingzhaotoxin-74; JzTx-74 of 134 aas. The processed form is secreted. Belongs to the MIT-like AcTx family.
  Example: JzTx-74 of Chilobrachys guangxiensis (Chinese earth tiger tarantula) (Chilobrachys jingzhao) [Spiders]
  Protein: B1P1J2 - U34-theraphotoxin-Cg1a - Chilobrachys guangxiensis (Chinese earth tiger tarantula) (Chilobrachys jingzhao) - Secreted

8.B.10.1.3  U33-theraphotoxin-Cj1a; Jingzhaotoxin-69, JzTx69, or 124 aas.
  Example: JzTx69 of Chilobrachys guangxiensis [Animals]
  Protein: B1P1I9 - U33-theraphotoxin-Cg1a - Chilobrachys guangxiensis (Chinese earth tiger tarantula) (Chilobrachys jingzhao) - Secreted

8.B.10.1.4  U1-hexatoxin-Hsp201e; Atracotoxin-Hs20f7496
  Example: Atracotoxin of Hadronyche sp. 20 [Animals]
  Protein: Q5D232 - U1-hexatoxin-Iw1e - Illawarra wisharti (Illawarra funnel-web spider) - 1 TMS - Secreted

8.B.10.1.5  Hainantoxin-XIV-4 of 84 aas. Of the MIT-like AcTx family.
  Example: Hainantoxin-XIV-4 of Haplopelma hainanum [Animal]
  Protein: D2Y2E4 - U8-theraphotoxin-Hhn1d - Cyriopagopus hainanus (Chinese bird spider) (Haplopelma hainanum) - Secreted

8.B.10.2.1  M-Lycotoxin Hc1a; Lycotoxin I of 25 aas. Forms pores that permeabilize the cell membrane and promotes efflux of calcium from synaptosomes. It also causes hemolysis and dissipates voltage gradients across muscle membrane. Potently inhibits the growth of bacteria, yeast and Leishmania. Is lethal to lepidopteran larvae. May function both in the prey capture strategy and in protection from infectious organisms arising from prey ingestion (Hughes et al. 2008; Adão et al. 2008).
  Example: Lycotoxin I of Hogna (Lycosa) carolinensis (wolf spider) [Spiders]
  Protein: P61507 - M-lycotoxin-Hc1a - Hogna carolinensis (Carolina wolf spider) (Lycosa carolinensis) - Secreted

8.B.10.2.2  Short cationic peptide 5a, SCP5a of 24 aas. 46% identical to M-Lycotoxin Hc1a (8.B.10.2.1)
  Example: SCP5a of Cupiennius salei (spider) [Animals]
  Protein: B3EWU9 - Cupiennin-5a - Cupiennius salei (American wandering spider) - Secreted

8.B.10.2.3  Toxin LyeTx 1 of 26 aas. It has antimicrobial activity against the Gram-positive bacterium, S. aureus (MIC=3.79 µM), the Gram-negative bacterium, E. coli (MIC=7.81 µM) and the yeasts, C. krusei (MIC=26.3 µM) and C. neoformans (MIC=13.2 µM). It also has hemolytic activity against rabbit erythrocytes and forms pores in lipid bilayers in vitro; pore formation is reduced when cholesterol is present in the bilayers (Santos et al. 2010). The x-ray structure is known (6CL3_A).
  Example: Toxin LyeTx of Lycosa erythrognatha (Wolf spider) (Scaptocosa raptoria)
  Protein: C0HJU9 - Antimicrobial peptide LyeTx 1 - Lycosa erythrognatha (Wolf spider) (Scaptocosa raptoria) - Secreted
  Structures: 6CL3

8.B.10.2.4  Putative mature peptide toxin-like CIGES of 114 aas.
  Example: Toxin of Pelinobius muticus
  Protein: ADF28491.1 - putative mature peptide toxin-like CIGES - Pelinobius muticus

8.B.10.3.1  Conopressin/conophysin conotoxin of 125 aas and 1 N-terminal TMS. It targets vasopressin receptors (Robinson and Norton 2014).
  Example: Conopressin of Conus monile
  Protein: ATJ04134 - ATJ04134.1 conophysin-conopressin, partial - Conus monile - 1 TMS

8.B.10.3.2  Vasotocin-neurophysin, partial, of 104 aas
  Example: Neurophysin of Scylla paramamosain
  Protein: ALQ28600.1 - vasotocin-neurophysin, partial - Scylla paramamosain

8.B.10.3.3  Arg-vassopressin-like peptide of 149 aas
  Example: Vassopressin-like peptide of Laodelphax striatellus
  Protein: AXF48184 - AXF48184.1 arginine-vasopressin-like peptide - Laodelphax striatellus - 1 TMS